ginsenoside Rk1
organism not stated, Comparative Toxicogenomics Database, MeSH C472077

Ginsenoside Rk1 results in decreased activity of protein:
- PDE5A (PMID 29298510)

Interactions in context:
- [ginsenoside Rk1 results in decreased activity of PDE5A protein] which results in decreased degradation of Cyclic GMP (PMID 29298510)

Effects on cell and tissue processes:
- ginsenoside Rk1 results in increased negative regulation of cytosolic calcium ion concentration, in Penis, Muscle, Smooth, Vascular, Myocytes, Smooth Muscle, Cells, Cultured (PMID 29298510)
